Pyrazoles
Rattus norvegicus, Comparative Toxicogenomics Database, MeSH D011720

Pyrazoles affects the expression of mRNA:
- Hmox1 (PMID 22954530)

Interactions in context:
- Pyrazoles binds to and results in increased activity of HCAR2 protein (PMID 17804224)
- [Pyrazoles binds to and results in increased activity of HCAR2 protein] which results in decreased abundance of Fatty Acids, Nonesterified (PMID 17804224)

Effects on cell and tissue processes:
- Pyrazoles analog inhibits the reaction [Deferoxamine results in increased histamine secretion mediated by immunoglobulin], in Peritoneum, Mast Cells (PMID 6188682)
